# BirA regulon

Organism: Proteus mirabilis HI4320
Source: RegPrecise 3
Regulator type: Transcription factor
Regulation mode: repressor
Size: 5 genes in 2 operons
Method: comparative genomics reconstruction; positions are relative to the first gene's start codon

Regulated operons:
Operon bioA
  Site: ATGTCAACT-(16)-GGTTTACAT at -52 (score 8.4)
  bioA (PMI0602): Adenosylmethionine-8-amino-7-oxononanoate aminotransferase (EC 2.6.1.62)
Operon bioB-bioF-bioC-bioD
  Site: ATGTAAACC-(16)-AGTTGACAT at -85 (score 8.4)
  bioB (PMI0603): Biotin synthase (EC 2.8.1.6)
  bioF (PMI0604): 8-amino-7-oxononanoate synthase (EC 2.3.1.47)
  bioC (PMI0605): Biotin synthesis protein bioC
  bioD (PMI0606): Dethiobiotin synthetase (EC 6.3.3.3)

Biological process: Biotin biosynthesis
Effector: Biotin
Regulator family: BirA
Regulator locus tag: PMI3249
Regulog: BirA - Enterobacteriales
